Drug: Pentetrazol (INN)
KEGG drug D07409
Also called: Pentylenetetrazol; Coryvet [veterinary] (TN)

Properties
Formula: C6H10N4
Exact mass: 138.0905
Mol weight: 138.17

Efficacy
Respiratory stimulant

Classification
Anatomical Therapeutic Chemical (ATC) classification > R RESPIRATORY SYSTEM > R07 OTHER RESPIRATORY SYSTEM PRODUCTS > R07A OTHER RESPIRATORY SYSTEM PRODUCTS > R07AB Respiratory stimulants > R07AB03 Pentetrazol

Comment
Same as: C13692
ATC code: R07AB03

Cross-references
CAS: 54-95-5
PubChem: 51091745
ChEBI: 34910
LigandBox: D07409
J-GLOBAL: J22.644K
